References for The YggT or Fanciful K+ Uptake-B (FkuB; YggT) Family (TC 9.A.4)
============================================================

Nakamura, T., Y. Katoh, Y. Shimizu, Y. Matsuba, and T. Unemoto. (1996). Cloning and sequencing of novel genes from Vibrio alginolyticus that support the growth of K+ uptake-deficient mutant of Escherichia coli. Biochim. Biophys. Acta 1277: 201-208.